Curated chemical-gene interactions, Comparative Toxicogenomics Database
Organism: Culex pipiens pallens

Interactions in context:
- ACO1 protein results in decreased susceptibility to the compound (PMID 22075242)

Compound: cypermethrin (MeSH C017160)
